Organism: Rattus norvegicus
Source: CORUM 5.0

Subunits:
1. Bet1
2. Gosr2
3. Sec22b
4. Stx5

Complex: SNARE complex (Stx5, Gosr2, Sec22b, Bet1)